Target: VAT1
Organism: Homo sapiens
Identifier: Q99536
Protein name: NADPH-dependent quinone oxidoreductase VAT1

Regulation collected from pathway and interaction resources:
- Signalling regulators without a cited paper, each inhibits VAT1: PDCD1, SNCA, SPATA2 [KEGG]

Intercellular roles and location: ecm, extracellular, intracellular